Pathway figure: SPRY2 and signaling downstream of the MET receptor
Paper: SPRY2 is a novel MET interactor that regulates metastatic potential and differentiation in rhabdomyosarcoma. Masum Saini, et al. Cell Death Dis. 2018 Feb;9(2):237. PMC5833614, F8
Possible Homo sapiens genes, matched automatically to the figure's text: MAPK1, MAPK3, MAPK10, MAPK8, MAPK11, SPRY2, MAPK14, MAPK9, MET, MAPK12, MAPK13

Caption: MAPK signaling transduced by aberrant MET activation and sustained by SPRY2 mediated stabilization of the MET receptor inhibits myogenic differentiation and confers metastatic characteristics on RMS cells (a). Silencing MET induces differentiation and reduces the metastatic potential of RMS cells by dampening the MAPK signaling (b). Silencing SPRY2 decreases MET stability and results in reduced MAPK signaling, thereby recapitulating the effects of MET silencing in RMS cells (b). Proteasomal degradation is the preferred pathway of MET degradation in ERMS (RD) cells while lysosome mediated degradation is the preferred pathway of MET degradation in ARMS (SJRH30) cells. MET degradation by these pathways is prevented when SPRY2 is bound to MET
